ITGB6
Type: protein
Organism: Homo sapiens
Identifier: P18564
Protein name: Integrin beta-6

Curated causal relations that act on it:
1. Kindlin (protein family: FERMT3, FERMT2, FERMT1) up-regulates the activity of ITGB6 by binding.
  Evidence (PMID 29544897; Homo sapiens): Kindlins bind with β-integrin cytoplasmic tails and execute broad biological functions including directed cell migration, proliferation, differentiation and survival.
2. TLN1 (Talin-1) up-regulates the activity of ITGB6 by binding.
  Evidence (PMID 19118207; Mus musculus, blood platelet): Over the past 10 years, the binding of talin to the cytoplasmic tail of integrin-β subunits has been established to have a key role in integrin activation. Binding of the phosphotyrosinebinding (PTB)-domain-like subdomain of the protein 4.1, ezrin, radixin, moesin (FERM) domain of talin to the conserved WxxxNP(I/L)Y motif of the β-integrin tail permits additional weaker interactions between talin and the membrane-proximal region of the tail that trigger integrin activation, probably through the disruption of inhibitory interactions between α- and β-subunit cytoplasmic tails.
3. DOK1 (Docking protein 1) down-regulates the activity of ITGB6 by binding.
  Evidence (PMID 19118207; Homo sapiens): Integrins also bind to many PTBdomain-containing proteins (Calderwood et al., 2003) – including Dok1 and integrincytoplasmic-domain-associated protein 1 (ICAP1) – and these can compete with talin for binding to integrin and so can impair activation
4. ITGB1BP1 (Integrin beta-1-binding protein 1) down-regulates the activity of ITGB6 by binding.
  Evidence (PMID 19118207; Homo sapiens): Integrins also bind to many PTBdomain-containing proteins (Calderwood et al., 2003) – including Dok1 and integrincytoplasmic-domain-associated protein 1 (ICAP1) – and these can compete with talin for binding to integrin and so can impair activation